Organism: Mycobacterium sp. (strain JLS)

Sub-pathway: L-histidine from 5-phospho-alpha-D-ribose 1-diphosphate
Step 1 of 9: ATP phosphoribosyltransferase, gene hisG (Mjls_3157), UniProt A3Q1A9, EC 2.4.2.17
  1-(5-phospho-beta-D-ribosyl)-ATP + diphosphate = 5-phospho-alpha-D-ribose 1-diphosphate + ATP [RHEA:18473]
  Cofactors: Mg(2+)
  Regulation: Feedback inhibited by histidine.
  Location: Cytoplasm
  Evidence for the pathway: by sequence model
Step 2 of 9: Phosphoribosyl-ATP pyrophosphatase, gene hisE (Mjls_3158), UniProt A3Q1B0, EC 3.6.1.31
  1-(5-phospho-beta-D-ribosyl)-ATP + H2O = 1-(5-phospho-beta-D-ribosyl)-5'-AMP + diphosphate + H(+) [RHEA:22828]
  Location: Cytoplasm
  Evidence for the pathway: by sequence model
Step 3 of 9: Phosphoribosyl-AMP cyclohydrolase, gene hisI (Mjls_3072), UniProt A3Q124, EC 3.5.4.19
  1-(5-phospho-beta-D-ribosyl)-5'-AMP + H2O = 1-(5-phospho-beta-D-ribosyl)-5-[(5-phospho-beta-D-ribosylamino)methylideneamino]imidazole-4-carboxamide [RHEA:20049]
  Cofactors: Mg(2+), Zn(2+)
  Location: Cytoplasm
  Evidence for the pathway: by sequence model
Step 4 of 9: Phosphoribosyl isomerase A, gene priA (Mjls_3075), UniProt A3Q127, EC 5.3.1.16, 5.3.1.24
  1-(5-phospho-beta-D-ribosyl)-5-[(5-phospho-beta-D-ribosylamino)methylideneamino]imidazole-4-carboxamide = 5-[(5-phospho-1-deoxy-D-ribulos-1-ylimino)methylamino]-1-(5-phospho-beta-D-ribosyl)imidazole-4-carboxamide [RHEA:15469]
  N-(5-phospho-beta-D-ribosyl)anthranilate = 1-(2-carboxyphenylamino)-1-deoxy-D-ribulose 5-phosphate [RHEA:21540]
  Location: Cytoplasm
  Function: Involved in both the histidine and tryptophan biosynthetic pathways.
  Evidence for the pathway: by sequence model
Step 5 of 9: Imidazole glycerol phosphate synthase subunit HisF, gene hisF (Mjls_3073), UniProt A3Q125, EC 4.3.2.10
  5-[(5-phospho-1-deoxy-D-ribulos-1-ylimino)methylamino]-1-(5-phospho-beta-D-ribosyl)imidazole-4-carboxamide + L-glutamine = D-erythro-1-(imidazol-4-yl)glycerol 3-phosphate + 5-amino-1-(5-phospho-beta-D-ribosyl)imidazole-4-carboxamide + L-glutamate + H(+) [RHEA:24793]
  Location: Cytoplasm
  Function: IGPS catalyzes the conversion of PRFAR and glutamine to IGP, AICAR and glutamate. The HisF subunit catalyzes the cyclization activity that produces IGP and AICAR from PRFAR using the ammonia provided by the HisH subunit.
  Evidence for the pathway: by sequence model
Step 6 of 9: Imidazoleglycerol-phosphate dehydratase, gene hisB (Mjls_3077), UniProt A3Q129, EC 4.2.1.19
  D-erythro-1-(imidazol-4-yl)glycerol 3-phosphate = 3-(imidazol-4-yl)-2-oxopropyl phosphate + H2O [RHEA:11040]
  Location: Cytoplasm
  Evidence for the pathway: by sequence model
Step 7 of 9: Histidinol-phosphate aminotransferase, gene hisC (Mjls_3078), UniProt A3Q130, EC 2.6.1.9
  L-histidinol phosphate + 2-oxoglutarate = 3-(imidazol-4-yl)-2-oxopropyl phosphate + L-glutamate [RHEA:23744]
  Cofactors: pyridoxal 5'-phosphate
  Evidence for the pathway: by sequence model

Pathway: L-histidine biosynthesis (amino-acid biosynthesis) in Mycobacterium sp. (strain JLS).
